Reaction: H2O + Benzyloxycarbonyl-Gly-Gly-Leu-Ala <-> Leu-Ala + Benzyloxycarbonyl-Gly-Gly (SABIO-RK)
MetaNetX Reaction: MNXR132392

Bacillus thermoproteolyticus: thermolysin (EC 3.4.24.27), npr (P00800). Source: Thermolysin: kinetic study with oligopeptides (PMID 4993757).
  - Benzyloxycarbonyl-Gly-Gly-Leu-Ala + H2O => Leu-Ala + Benzyloxycarbonyl-Gly-Gly; rate law Michaelis-Menten; pH 7, 40 °C; kcat 362 s^-1, Km(Benzyloxycarbonyl-Gly-Gly-Leu-Ala) 0.0122 M, kcat/Km(Benzyloxycarbonyl-Gly-Gly-Leu-Ala) 2.97e+04 M^-1 s^-1, concentration(unknown compound) 0.0004 mg/ml, concentration(Benzyloxycarbonyl-Gly-Gly-Leu-Ala) 0 to 0.025 M